FHL1 Inhibits the Progression of Colorectal Cancer by Regulating the Wnt/Beta-Catenin Signaling Pathway
FHL1 Inhibits the Progression of Colorectal Cancer by Regulating the Wnt/β-Catenin Signaling Pathway. Yujing Liu, et al. J Cancer. 2021;12(17):5345-5354. PMC8317513, F5

Schematic illustration of FHL1 inhibition of the Wnt/β-catenin pathway in colorectal cancer cells.

Possible Homo sapiens genes, matched automatically to the figure's text: LRP6, LRP5, AXIN1, APC, CTNNB1, GSK3B, CDK4, MMP7, CCND1, LEF1, TCF4, FHL1
Possible Mus musculus genes, matched automatically to the figure's text: Lrp6, Lrp5, Axin1, Apc, Ctnnb1, Cdk4, Mmp7, Ccnd1, Lef1, Tcf4, Fhl1
